Caption: Flow diagram of studies selection according PRISMA guidelines. Patient referral pathway and group allocation. A schematic overview of the clinical pathway from initial referral to surgery. Patients deemed high risk for inferior alveolar nerve (IAN) injury on orthopantomography (OPG) were referred to for cone-beam computed tomography (CBCT). Group A completed the questionnaire on the day of CBCT, while Group B completed it on the day of surgery following a prior CBCT and surgical consultation. Waiting periods are indicated in red
Paper: Cone-Beam Computed Tomography in Wisdom Tooth Surgery Can Aid Informed Decision-Making and Reduce Presurgical Anxiety. Rahmeh Alhyari, et al. J Oral Maxillofac Res. 2025;16(3). PMC12676953, F1
Pathway figure: Flow diagram of studies selection according PRISMA guidelines
